FURIN
Organism: Homo sapiens
Protein name: Furin

Ligands in cell-cell communication lists:
PDGFA (Platelet-derived growth factor subunit A): listed by NicheNet v2